RHEA:52236: heme oxygenase (mycobilin-producing)

Enzyme classification: EC 1.14.99.57, heme oxygenase (mycobilin-producing)
Equation: heme b + 3 AH2 + 3 O2 + 2 H(+) = mycobilin b + Fe(2+) + 3 A + 3 H2O
Left side:
- heme b [ferroheme b(2−)]: CHEBI:60344; formula C34H30FeN4O4, charge -2; SMILES C=CC1=C(C)C2=Cc3c(C=C)c(C)c4n3[Fe-2]35n6c(c(C)c(CCC(=O)[O-])c6=CC6=[N+]3C(=C4)C(C)=C6CCC(=O)[O-])=CC1=[N+]25
- 3 x AH2 [hydrogen donor]: CHEBI:17499; formula H2R, charge 0; SMILES [H]*[H]
- 3 x O2 [dioxygen]: CHEBI:15379; formula O2, charge 0; SMILES O=O
- 2 x H(+) [hydron]: CHEBI:15378; formula H, charge 1; SMILES [H+]
Right side:
- mycobilin b [mycobilin b(2−)]: CHEBI:136508; formula C34H32N4O7, charge -2; SMILES C=CC1=C(C)C(=O)N/C1=C\c1[nH]c(/C=C2\N=C(C(=O)c3[nH]c(C=O)c(C=C)c3C)C(C)=C2CCC(=O)[O-])c(CCC(=O)[O-])c1C
- Fe(2+) [iron(2+)]: CHEBI:29033; formula Fe, charge 2; SMILES [Fe+2]
- 3 x A [hydrogen acceptor]: CHEBI:13193; formula R, charge 0; SMILES *
- 3 x H2O [water]: CHEBI:15377; formula H2O, charge 0; SMILES O
Reaction SMILES (left to right): C=CC1=C(C)/C2=C/C3=C(C=C)C(C)=C4/C=C5/C(C)=C(CCC(=O)[O-])C6=[N+]5[Fe-2]5(N43)N3C(=C6)C(CCC(=O)[O-])=C(C)/C3=C/C1=[N+]25.[H]*[H].[H]*[H].[H]*[H].O=O.O=O.O=O.[H+].[H+]>>C=CC1=C(C=O)NC(C(=O)C2=N/C(=C\C3=C(CCC(=O)[O-])C(C)=C(/C=C4\NC(=O)C(C)=C4C=C)N3)C(CCC(=O)[O-])=C2C)=C1C.[Fe+2].*.*.*.[H]O[H].[H]O[H].[H]O[H]
Status: approved, chemically balanced.
Cross-references: MetaCyc RXN-18347; KEGG R11742

Enzymes curated in Swiss-Prot (2 proteins, 2 organisms):
- Mycobacterium tuberculosis (strain ATCC 25618 / H37Rv): mhuD, Heme oxygenase (mycobilin-producing) (P9WKH3; experimental; PMID:19917297, PMID:23420845)
- Mycobacterium tuberculosis (strain CDC 1551 / Oshkosh): mhuD, Heme oxygenase (mycobilin-producing) (P9WKH2; by similarity)

Literature: PMID:24901029, PMID:23420845, PMID:19917297
